Organism: Escherichia coli K-12 MG1655
General function: transcription, DNA-templated
Specific function: Represses the expression of the hex regulon (zwf, eda, glp and gap).

## Gene Ontology
Function: carbohydrate binding; carbohydrate metabolic process; cellular response to DNA damage stimulus; DNA binding; sequence-specific DNA binding transcription factor activity; transcription, DNA-templated

Protein: HTH-type transcriptional regulator HexR (hexR, b1853, UniProt P46118)